Flavone (cpd06933) in ModelSEED biochemistry

formula C15H10O2, charge 0, mass 222.0; SMILES O=c1cc(-c2ccccc2)oc2ccccc12; InChIKey VHBFFQKBGNRLFZ-UHFFFAOYSA-N

Synonyms: 2-Phenyl-4-benzopyron; 2-Phenyl-4-chromone; 2-phenyl-1-benzopyran-4-one; 2-phenyl-4-benzopyron; 2-phenyl-4-chromone; 2-phenyl-gamma-benzopyrone; 2-phenylchromen-4-one; 2-phenylchromone

KEGG C10043, C15608; MetaCyc CPD-8485

Formed in:
- O2 + 2-Oxoglutarate + Flavanone => H2O + CO2 + Succinate + Flavone (rxn05095, EC 1.14.11.22)
- O2 + 2-Oxoglutarate + (2S)-Flavanone => H2O + CO2 + Succinate + Flavone (rxn15675, EC 1.14.11.22)